AMP biosynthesis via de novo pathway in Shigella flexneri serotype 5b (strain 8401)

Class: Purine metabolism

Sub-pathway: AMP from IMP
Step 1 of 2: Adenylosuccinate synthetase, gene purA (SFV_4335), UniProt Q0SXA5, EC 6.3.4.4
  IMP + L-aspartate + GTP = N(6)-(1,2-dicarboxyethyl)-AMP + GDP + phosphate + 2 H(+) [RHEA:15753]
  Cofactors: Mg(2+)
  Location: Cytoplasm
  Evidence for the pathway: by sequence model
